MNXR112547: N-acetyl-L-citrulline amidohydrolase

Reaction: N(2)-acetyl-L-citrulline (MNXM1369110) + H2O (WATER) = acetate (MNXM26) + L-citrulline (MNXM732471)
Mass and charge balanced.
Compounds:
- N(2)-acetyl-L-citrulline (MNXM1369110; chebi:58765), C8H14N3O4, charge -1, SMILES CC(=O)N[C@@H](CCCNC(N)=O)C(=O)[O-]
- H2O (WATER; mnx:WATER), H2O, charge 0, SMILES [H]O[H]
- acetate (MNXM26; chebi:30089), C2H3O2, charge -1, SMILES CC(=O)[O-]
- L-citrulline (MNXM732471; chebi:57743), C6H13N3O3, charge 0, SMILES NC(=O)NCCC[C@H]([NH3+])C(=O)[O-]
EC numbers: 3.5.1.16 (acetylornithine deacetylase)

The same reaction in each source database:
- KEGG R09107 (N-acetyl-L-citrulline amidohydrolase): N-Acetyl-L-citrulline + H2O <=> Acetate + L-Citrulline
- MetaCyc RXN-7933: N-acetyl-L-citrulline + H2O => L-citrulline + acetate
- Rhea 61092: N(2)-acetyl-L-citrulline + H2O = L-citrulline + acetate
- ModelSEED rxn15972 (N-acetyl-L-citrulline amidohydrolase; R09107): H2O + N-Acetyl-L-citrulline = Acetate + Citrulline
- ModelSEED rxn28377 (RXN-7933.d; N-acetyl-L-citrulline amidohydrolase): H2O + N-Acetyl-L-citrulline = Acetate + Citrulline
